# Biosynthesis of secondary metabolites (part 7 of 29)
KEGG reference pathway map01110

Mugineic acid biosynthesis, methionine => 3-epihydroxymugineic acid (module M00953):
7. From the product of step 4: 2'-Deoxymugineic acid <=> 3-Epihydroxy-2'-deoxymugineic acid. Reaction R07187: 2'-Deoxymugineic acid + 2-Oxoglutarate + Oxygen <=> 3-Epihydroxy-2'-deoxymugineic acid + Succinate + CO2 [EC 1.14.11.25]. Catalysed by 2'-deoxymugineic-acid 2'-dioxygenase / mugineic-acid 3-dioxygenase (IDS3_2, K18054).
8. 3-Epihydroxy-2'-deoxymugineic acid <=> 3-Epihydroxymugineic acid. Reaction R12826: 3-Epihydroxy-2'-deoxymugineic acid + 2-Oxoglutarate + Oxygen <=> 3-Epihydroxymugineic acid + Succinate + CO2 [EC 1.14.11.24]. Catalysed by 2'-deoxymugineic-acid 2'-dioxygenase / mugineic-acid 3-dioxygenase (IDS3_2, K18054).

Mycinamicin biosynthesis, malonyl-CoA + methylmalonyl-CoA => protomycinolide IV => mycinamicin II (module M00934):
1. Malonyl-CoA + Methylmalonyl-CoA <=> Protomycinolide IV. Reaction R12660: 3 Malonyl-CoA + 5 Methylmalonyl-CoA + 7 NADPH + 7 H+ <=> Protomycinolide IV + 8 CoA + 8 CO2 + 4 H2O + 7 NADP+. Catalysed by protomycinolide IV synthase 1 (mycAI, K24528); protomycinolide IV synthase 2 (mycAII, K24559); protomycinolide IV synthase 3 (mycAIII, K24560); protomycinolide IV synthase 4 (mycAIV, K24561); protomycinolide IV synthase 5 (mycAV, K24562).
2. Protomycinolide IV <=> Mycinamicin VIII. Reaction R10876: dTDP-D-desosamine + Protomycinolide IV <=> Mycinamicin VIII + dTDP [EC 2.4.1.-]. Catalysed by protomycinolide IV desosaminyltransferase (mycB, K24529).
3. Mycinamicin VIII <=> Mycinamicin VII. Reaction R10875: Mycinamicin VIII + NADPH + Oxygen + H+ <=> Mycinamicin VII + NADP+ + H2O [EC 1.14.13.-]. Catalysed by mycinamicin VIII C21 methyl hydroxylase (mycCI, CYP105L2, K24292); ferredoxin (mycCII, K24530).
4. Mycinamicin VII <=> Mycinamicin VI. Reaction R10874: dTDP-6-deoxy-D-allose + Mycinamicin VII <=> Mycinamicin VI + dTDP [EC 2.4.1.-]. Catalysed by mycinamicin VII 6-deoxyallosyltransferase (mycD, K24531).
5. Mycinamicin VI <=> Mycinamicin III. Reaction R09822: Mycinamicin VI + S-Adenosyl-L-methionine <=> Mycinamicin III + S-Adenosyl-L-homocysteine [EC 2.1.1.238]. Catalysed by mycinamicin VI 2''-O-methyltransferase (mycE, K21540).
6. Mycinamicin III <=> Mycinamicin IV. Reaction R09823: Mycinamicin III + S-Adenosyl-L-methionine <=> Mycinamicin IV + S-Adenosyl-L-homocysteine [EC 2.1.1.237]. Catalysed by mycinamicin III 3''-O-methyltransferase (mycF, K21539).
7. Mycinamicin IV <=> Mycinamicin V. Reaction R10877: Mycinamicin IV + NADPH + Oxygen + H+ <=> Mycinamicin V + NADP+ + H2O [EC 1.14.13.-]. Catalysed by mycinamicin IV hydroxylase/epoxidase (mycG, CYP107E1, K24390).
8. Mycinamicin V <=> Mycinamicin II. Reaction R10878: Mycinamicin V + NADPH + Oxygen + H+ <=> Mycinamicin II + NADP+ + H2O [EC 1.14.13.-]. Catalysed by mycinamicin IV hydroxylase/epoxidase (mycG, CYP107E1, K24390).

Gibberellin A4/A1 biosynthesis, plants, GA12/GA53 => GA4/GA1 (module M00928):
1. Gibberellin A12 <=> Gibberellin A15 open lactone. Reaction R06322: Gibberellin A12 + 2-Oxoglutarate + Oxygen <=> Gibberellin A15 open lactone + Succinate + CO2 [EC 1.14.11.12]. Catalysed by gibberellin-44 dioxygenase (GA20ox, K05282).
2. Gibberellin A15 open lactone <=> Gibberellin A24. Reaction R06323: Gibberellin A15 open lactone + 2-Oxoglutarate + Oxygen <=> Gibberellin A24 + Succinate + CO2 + H2O [EC 1.14.11.12]. Catalysed by gibberellin-44 dioxygenase (GA20ox, K05282).
3. Gibberellin A24 <=> Gibberellin A9. Reaction R06326: Gibberellin A24 <=> Gibberellin A9 + CO2 [EC 1.14.11.12]. Catalysed by gibberellin-44 dioxygenase (GA20ox, K05282).
4. Gibberellin A9 <=> Gibberellin A4. Reaction R06336: Gibberellin A9 + 2-Oxoglutarate + Oxygen <=> Gibberellin A4 + Succinate + CO2 [EC 1.14.11.15]. Catalysed by gibberellin 3beta-dioxygenase (GA3ox, K04124).
5. New starting compound: Gibberellin A53 <=> Gibberellin A44 diacid. Reaction R05097: Gibberellin A53 + 2-Oxoglutarate + Oxygen <=> Gibberellin A44 diacid + Succinate + CO2 [EC 1.14.11.12]. Catalysed by gibberellin-44 dioxygenase (GA20ox, K05282).
6. Gibberellin A44 diacid <=> Gibberellin A19. Reaction R03806: Gibberellin A44 diacid + 2-Oxoglutarate + Oxygen <=> Gibberellin A19 + Succinate + CO2 + H2O [EC 1.14.11.12]. Catalysed by gibberellin-44 dioxygenase (GA20ox, K05282).
7. Gibberellin A19 <=> Gibberellin A20. Reaction R03807: Gibberellin A19 + 2 2-Oxoglutarate + 2 Oxygen <=> Gibberellin A20 + 3 CO2 + 2 Succinate + H2O [EC 1.14.11.12]. Catalysed by gibberellin-44 dioxygenase (GA20ox, K05282).
8. Gibberellin A20 <=> Gibberellin A1. Reaction R03009: Gibberellin A20 + 2-Oxoglutarate + Oxygen <=> Gibberellin A1 + Succinate + CO2 [EC 1.14.11.15]. Catalysed by gibberellin 3beta-dioxygenase (GA3ox, K04124).

Ubiquinone biosynthesis, O2-independent, prokaryotes, chorismate (+ polyprenyl-PP) => ubiquinol (module M00989):
1. Chorismate <=> 4-Hydroxybenzoate. Reaction R01302 (ubiC, xanB2), as in step 1 of module M00117.
2. 4-Hydroxybenzoate + all-trans-Polyprenyl diphosphate <=> 4-Hydroxy-3-polyprenylbenzoate. Reaction R05000 (ubiA, COQ2), as in step 2 of module M00117.
3. 4-Hydroxy-3-polyprenylbenzoate <=> 2-Polyprenylphenol. Reaction R04985 (ubiD, ubiX), as in step 3 of module M00117.
4. 2-Polyprenylphenol <=> 2-Polyprenyl-6-hydroxyphenol. Reaction R13439: 2-Polyprenylphenol + Prephenate + Acceptor <=> 2-Polyprenyl-6-hydroxyphenol + Phenylpyruvate + CO2 + Reduced acceptor [EC 1.97.1.15]. Catalysed by 2-(all-trans-polyprenyl)phenol 6-hydroxylase (prephenate) UbiU (ubiU, K24844); 2-(all-trans-polyprenyl)phenol 6-hydroxylase (prephenate) UbiV (ubiV, K24845).
5. 2-Polyprenyl-6-hydroxyphenol <=> 2-Polyprenyl-6-methoxyphenol. Reaction R08769 (ubiG), as in step 5 of module M00117.
6. 2-Polyprenyl-6-methoxyphenol <=> 2-Methoxy-6-all-trans-polyprenyl-1,4-benzoquinol. Reaction R13440: 2-Polyprenyl-6-methoxyphenol + Prephenate + Acceptor <=> 2-Methoxy-6-all-trans-polyprenyl-1,4-benzoquinol + Phenylpyruvate + CO2 + Reduced acceptor [EC 1.97.1.15]. Catalysed by 2-(all-trans-polyprenyl)phenol 6-hydroxylase (prephenate) UbiU (ubiU, K24844); 2-(all-trans-polyprenyl)phenol 6-hydroxylase (prephenate) UbiV (ubiV, K24845).
7. 2-Methoxy-6-all-trans-polyprenyl-1,4-benzoquinol <=> 5-Methoxy-2-methyl-3-(all-trans-polyprenyl)benzene-1,4-diol. Reaction R09737 (ubiE, COQ5), as in step 7 of module M00117.
8. 5-Methoxy-2-methyl-3-(all-trans-polyprenyl)benzene-1,4-diol <=> 3-Demethylubiquinol. Reaction R13441: 5-Methoxy-2-methyl-3-(all-trans-polyprenyl)benzene-1,4-diol + Prephenate + Acceptor <=> 3-Demethylubiquinol + Phenylpyruvate + CO2 + Reduced acceptor [EC 1.97.1.15]. Catalysed by 2-(all-trans-polyprenyl)phenol 6-hydroxylase (prephenate) UbiU (ubiU, K24844); 2-(all-trans-polyprenyl)phenol 6-hydroxylase (prephenate) UbiV (ubiV, K24845).
9. 3-Demethylubiquinol <=> Ubiquinol. Reaction R12657 (ubiG), as in step 9 of module M00117.

PQS (Pseudomonas quinolone signal) biosynthesis, anthranilate (+ octanoyl-CoA) => HHQ => PQS (module M01065):
1. Anthranilate <=> Anthraniloyl-CoA. Reaction R00982 (abmG, auaEII, pqsA), as in step 1 of module M00848.
2. Anthraniloyl-CoA <=> S-Anthraniloyl-L-cysteinyl-protein. Reaction R11586: Anthraniloyl-CoA + L-Cysteinyl-protein <=> S-Anthraniloyl-L-cysteinyl-protein + CoA [EC 2.3.1.262]. Catalysed by anthraniloyl-CoA anthraniloyltransferase (pqsD, K18003).
3. S-Anthraniloyl-L-cysteinyl-protein <=> (2-Aminobenzoyl)acetyl-CoA. Reaction R11587: S-Anthraniloyl-L-cysteinyl-protein + Malonyl-CoA <=> (2-Aminobenzoyl)acetyl-CoA + CO2 + S-Anthraniloyl-L-cysteinyl-protein [EC 2.3.1.262]. Catalysed by anthraniloyl-CoA anthraniloyltransferase (pqsD, K18003).
4. (2-Aminobenzoyl)acetyl-CoA <=> (2-Aminobenzoyl)acetate. Reaction R11542: (2-Aminobenzoyl)acetyl-CoA + H2O <=> (2-Aminobenzoyl)acetate + CoA [EC 3.1.2.32]. Catalysed by 2-aminobenzoylacetyl-CoA thioesterase (pqsE, K20257).
5. New starting compound: Octanoyl-CoA <=> S-Octanoyl-L-cysteinyl-protein. Reaction R10590: Octanoyl-CoA + L-Cysteinyl-protein <=> S-Octanoyl-L-cysteinyl-protein + CoA [EC 2.3.1.230]. Catalysed by 2-heptyl-4(1H)-quinolone synthase subunit PqsB (pqsB, K18001); 2-heptyl-4(1H)-quinolone synthase subunit PqsC (pqsC, K18002).
6. S-Octanoyl-L-cysteinyl-protein + (2-Aminobenzoyl)acetate <=> 1-(2-Aminophenyl)decane-1,3-dione. Reaction R11589: S-Octanoyl-L-cysteinyl-protein + (2-Aminobenzoyl)acetate <=> 1-(2-Aminophenyl)decane-1,3-dione + CO2 + L-Cysteinyl-protein [EC 2.3.1.230]. Catalysed by 2-heptyl-4(1H)-quinolone synthase subunit PqsB (pqsB, K18001); 2-heptyl-4(1H)-quinolone synthase subunit PqsC (pqsC, K18002).
7. 1-(2-Aminophenyl)decane-1,3-dione <=> 2-Heptyl-4(1H)-quinolone. Reaction R11590: 1-(2-Aminophenyl)decane-1,3-dione <=> 2-Heptyl-4(1H)-quinolone + H2O [EC 2.3.1.230]. Catalysed by 2-heptyl-4(1H)-quinolone synthase subunit PqsB (pqsB, K18001); 2-heptyl-4(1H)-quinolone synthase subunit PqsC (pqsC, K18002).
8. 2-Heptyl-4(1H)-quinolone <=> 2-Heptyl-3-hydroxy-quinolone. Reaction R10467: 2-Heptyl-4(1H)-quinolone + NADH + H+ + Oxygen <=> 2-Heptyl-3-hydroxy-quinolone + NAD+ + H2O [EC 1.14.13.182]. Catalysed by 2-heptyl-3-hydroxy-4(1H)-quinolone synthase (pqsH, K17940); 2-heptyl-3-hydroxy-4(1H)-quinolone synthase (aqdB, K29171).

Ajmaline biosynthesis, geissoschizine => ajmaline (module M00979):
1. (19E)-Geissoschizine <=> Polyneuridine aldehyde. Reaction R05829: (19E)-Geissoschizine + [Reduced NADPH---hemoprotein reductase] + Oxygen <=> Polyneuridine aldehyde + [Oxidized NADPH---hemoprotein reductase] + 2 H2O [EC 1.14.19.81, 1.14.14.-]. Catalysed by polyneuridine aldehyde synthase (SBE2, K27776).
2. Polyneuridine aldehyde <=> 16-Epivellosimine. Reaction R05825: Polyneuridine aldehyde + H2O <=> 16-Epivellosimine + CO2 + Methanol [EC 3.1.1.78]. Catalysed by polyneuridine-aldehyde esterase (PNAE, K08233).
3. 16-Epivellosimine <=> Vinorine. Reaction R05876: Acetyl-CoA + 16-Epivellosimine <=> CoA + Vinorine [EC 2.3.1.160]. Catalysed by vinorine synthase (K12694).
4. Vinorine <=> Vomilenine. Reaction R05877: Vinorine + [Reduced NADPH---hemoprotein reductase] + Oxygen <=> Vomilenine + [Oxidized NADPH---hemoprotein reductase] + H2O [EC 1.14.14.104]. Catalysed by vinorine hydroxylase (CYP5437, K22326).
5. Vomilenine <=> 1,2-Dihydrovomilenine. Reaction R05878: 1,2-Dihydrovomilenine + NADP+ <=> Vomilenine + NADPH + H+ [EC 1.5.1.32]. Catalysed by vomilenine reductase (VR, K27777).
6. 1,2-Dihydrovomilenine <=> 17-O-Acetylnorajmaline. Reaction R05879: 17-O-Acetylnorajmaline + NADP+ <=> 1,2-Dihydrovomilenine + NADPH + H+ [EC 1.3.1.73]. Catalysed by 1,2-dihydrovomilenine 19,20-reductase (DHVR, RR4, K27778).
7. 17-O-Acetylnorajmaline <=> Norajmaline. Reaction R05880: 17-O-Acetylnorajmaline + H2O <=> Norajmaline + Acetate [EC 3.1.1.80]. Catalysed by acetylajmaline esterase (AAE, K21026).
8. Norajmaline <=> Ajmaline. Reaction R05881: Norajmaline + S-Adenosyl-L-methionine <=> Ajmaline + S-Adenosyl-L-homocysteine [EC 2.1.1.392, 2.1.1.-]. Catalysed by norajmaline N-methyltransferase (NNMT, K27779).

Lysine biosynthesis, DAP aminotransferase pathway, aspartate => lysine (module M00527):
1. L-Aspartate <=> 4-Phospho-L-aspartate. Reaction R00480: ATP + L-Aspartate <=> ADP + 4-Phospho-L-aspartate [EC 2.7.2.4]. Catalysed by aspartate kinase (lysC, K00928); bifunctional aspartokinase / homoserine dehydrogenase 1 (thrA, K12524); bifunctional aspartokinase / homoserine dehydrogenase 2 (metL, K12525); bifunctional diaminopimelate decarboxylase / aspartate kinase (lysAC, K12526).
2. 4-Phospho-L-aspartate <=> L-Aspartate 4-semialdehyde. Reaction R02291: L-Aspartate 4-semialdehyde + Orthophosphate + NADP+ <=> 4-Phospho-L-aspartate + NADPH + H+ [EC 1.2.1.11]. Catalysed by aspartate-semialdehyde dehydrogenase (asd, K00133).
3. L-Aspartate 4-semialdehyde <=> (2S,4S)-4-Hydroxy-2,3,4,5-tetrahydrodipicolinate. Reaction R10147: L-Aspartate 4-semialdehyde + Pyruvate <=> (2S,4S)-4-Hydroxy-2,3,4,5-tetrahydrodipicolinate + H2O [EC 4.3.3.7]. Catalysed by 4-hydroxy-tetrahydrodipicolinate synthase (dapA, K01714).
4. (2S,4S)-4-Hydroxy-2,3,4,5-tetrahydrodipicolinate <=> 2,3,4,5-Tetrahydrodipicolinate. Reaction R04198: 2,3,4,5-Tetrahydrodipicolinate + NAD+ + H2O <=> (2S,4S)-4-Hydroxy-2,3,4,5-tetrahydrodipicolinate + NADH + H+ [EC 1.17.1.8]. Catalysed by 4-hydroxy-tetrahydrodipicolinate reductase (dapB, K00215). Alternatively: Reaction R04199: 2,3,4,5-Tetrahydrodipicolinate + NADP+ + H2O <=> (2S,4S)-4-Hydroxy-2,3,4,5-tetrahydrodipicolinate + NADPH + H+ [EC 1.17.1.8]. Catalysed by 4-hydroxy-tetrahydrodipicolinate reductase (dapB, K00215).
5. 2,3,4,5-Tetrahydrodipicolinate <=> LL-2,6-Diaminoheptanedioate. Reaction R07613: LL-2,6-Diaminoheptanedioate + 2-Oxoglutarate <=> 2,3,4,5-Tetrahydrodipicolinate + L-Glutamate + H2O [EC 2.6.1.83]. Catalysed by LL-diaminopimelate aminotransferase (K10206).
6. Reaction R02735: LL-2,6-Diaminoheptanedioate <=> meso-2,6-Diaminoheptanedioate [EC 5.1.1.7]. Catalysed by diaminopimelate epimerase (dapF, K01778).
7. meso-2,6-Diaminoheptanedioate <=> L-Lysine. Reaction R00451: meso-2,6-Diaminoheptanedioate <=> L-Lysine + CO2 [EC 4.1.1.20]. Catalysed by diaminopimelate decarboxylase (lysA, K01586); bifunctional diaminopimelate decarboxylase / aspartate kinase (lysAC, K12526).

Shikimate pathway, phosphoenolpyruvate + erythrose-4P => chorismate (module M00022):
1. Phosphoenolpyruvate + D-Erythrose 4-phosphate <=> 2-Dehydro-3-deoxy-D-arabino-heptonate 7-phosphate. Reaction R01826: Phosphoenolpyruvate + D-Erythrose 4-phosphate + H2O <=> 2-Dehydro-3-deoxy-D-arabino-heptonate 7-phosphate + Orthophosphate [EC 2.5.1.54]. Catalysed by 3-deoxy-7-phosphoheptulonate synthase (aroF, aroG, K01626); 3-deoxy-7-phosphoheptulonate synthase (AROA2, aroA, K03856); 3-deoxy-7-phosphoheptulonate synthase / chorismate mutase (aroG, aroA, K13853).
2. 2-Dehydro-3-deoxy-D-arabino-heptonate 7-phosphate <=> 3-Dehydroquinate. Reaction R03083: 2-Dehydro-3-deoxy-D-arabino-heptonate 7-phosphate <=> 3-Dehydroquinate + Orthophosphate [EC 4.2.3.4]. Catalysed by 3-dehydroquinate synthase (aroB, K01735); shikimate kinase / 3-dehydroquinate synthase (aroKB, K13829); pentafunctional AROM polypeptide (ARO1, K13830).
3. 3-Dehydroquinate <=> 3-Dehydroshikimate. Reaction R03084: 3-Dehydroquinate <=> 3-Dehydroshikimate + H2O [EC 4.2.1.10]. Catalysed by 3-dehydroquinate dehydratase I (aroD, K03785); 3-dehydroquinate dehydratase II (aroQ, qutE, K03786); pentafunctional AROM polypeptide (ARO1, K13830); 3-dehydroquinate dehydratase / shikimate dehydrogenase (aroDE, DHQ-SDH, K13832).
4. 3-Dehydroshikimate <=> Shikimate. Reaction R02413: Shikimate + NADP+ <=> 3-Dehydroshikimate + NADPH + H+ [EC 1.1.1.25, 1.1.1.282]. Catalysed by shikimate dehydrogenase (aroE, K00014); quinate/shikimate dehydrogenase (ydiB, K05887); pentafunctional AROM polypeptide (ARO1, K13830); 3-dehydroquinate dehydratase / shikimate dehydrogenase (aroDE, DHQ-SDH, K13832).
5. Shikimate <=> Shikimate 3-phosphate. Reaction R02412: ATP + Shikimate <=> ADP + Shikimate 3-phosphate [EC 2.7.1.71]. Catalysed by shikimate kinase (aroK, aroL, K00891); shikimate kinase / 3-dehydroquinate synthase (aroKB, K13829); pentafunctional AROM polypeptide (ARO1, K13830).
6. Shikimate 3-phosphate <=> 5-O-(1-Carboxyvinyl)-3-phosphoshikimate. Reaction R03460: Phosphoenolpyruvate + Shikimate 3-phosphate <=> Orthophosphate + 5-O-(1-Carboxyvinyl)-3-phosphoshikimate [EC 2.5.1.19]. Catalysed by 3-phosphoshikimate 1-carboxyvinyltransferase (aroA, K00800); pentafunctional AROM polypeptide (ARO1, K13830); cyclohexadieny/prephenate dehydrogenase / 3-phosphoshikimate 1-carboxyvinyltransferase (K24018).
7. 5-O-(1-Carboxyvinyl)-3-phosphoshikimate <=> Chorismate. Reaction R01714: 5-O-(1-Carboxyvinyl)-3-phosphoshikimate <=> Chorismate + Orthophosphate [EC 4.2.3.5]. Catalysed by chorismate synthase (aroC, K01736).

C5 isoprenoid biosynthesis, mevalonate pathway (module M00095):
1. Acetyl-CoA <=> Acetoacetyl-CoA. Reaction R00238 (ACAT, fadA, ACAA2, HADHB, ACAA1), as in step 1 of module M00849.
2. Acetoacetyl-CoA + Acetyl-CoA <=> (S)-3-Hydroxy-3-methylglutaryl-CoA. Reaction R01978 (HMGCS), as in step 2 of module M00849.
3. (S)-3-Hydroxy-3-methylglutaryl-CoA <=> (R)-Mevalonate. Reaction R02082 (HMGCR), as in step 3 of module M00849.
4. (R)-Mevalonate <=> (R)-5-Phosphomevalonate. Reaction R02245 (MVK), as in step 4 of module M00849.
5. (R)-5-Phosphomevalonate <=> (R)-5-Diphosphomevalonate. Reaction R03245: ATP + (R)-5-Phosphomevalonate <=> ADP + (R)-5-Diphosphomevalonate [EC 2.7.4.2]. Catalysed by phosphomevalonate kinase (mvaK2, K00938); phosphomevalonate kinase (PMVK, K13273).
6. (R)-5-Diphosphomevalonate <=> Isopentenyl diphosphate. Reaction R01121: ATP + (R)-5-Diphosphomevalonate <=> ADP + Orthophosphate + Isopentenyl diphosphate + CO2 [EC 4.1.1.33]. Catalysed by diphosphomevalonate decarboxylase (MVD, mvaD, K01597).
7. Isopentenyl diphosphate <=> Dimethylallyl diphosphate. Reaction R01123 (idi), as in step 11 of module M00849.

Nocardicin A biosynthesis, L-pHPG + arginine + serine => nocardicin A (module M00736):
1. L-4-Hydroxyphenylglycine + L-Arginine + L-Serine <=> Nocardicin G. Reaction R10880: 5 ATP + 3 L-4-Hydroxyphenylglycine + L-Arginine + L-Serine + H2O <=> 5 AMP + 5 Diphosphate + Nocardicin G + L-4-Hydroxyphenylglycyl-L-arginine. Catalysed by MbtH protein (mbtH, nocI, K05375); nocardicin nonribosomal peptide synthetase NocA (nocA, K19102); nocardicin nonribosomal peptide synthetase NocB (nocB, K19103).
2. Nocardicin G <=> Isonocardicin C. Reaction R10881: S-Adenosyl-L-methionine + Nocardicin G <=> 5'-Methylthioadenosine + Isonocardicin C [EC 2.5.1.38]. Catalysed by isonocardicin synthase (nat, K19104).
3. Reaction R10883: Isonocardicin C <=> Nocardicin C [EC 5.1.1.14]. Catalysed by nocardicin-A epimerase (nocJ, K19105).
4. Nocardicin C <=> Nocardicin A. Reaction R10882: Nocardicin C + 4 Reduced ferredoxin + 4 H+ + 2 Oxygen <=> Nocardicin A + 4 Oxidized ferredoxin + 3 H2O [EC 1.14.15.43, 1.14.13.-]. Catalysed by nocardicin C N-oxygenase (nocL, K19106).
5. From the product of step 1: Reaction R10903: Nocardicin G <=> Nocardicin E.
6. Nocardicin E <=> Isonocardicin A. Reaction R03072: S-Adenosyl-L-methionine + Nocardicin E <=> 5'-Methylthioadenosine + Isonocardicin A [EC 2.5.1.38]. Catalysed by isonocardicin synthase (nat, K19104).
7. Reaction R03073: Isonocardicin A <=> Nocardicin A [EC 5.1.1.14]. Catalysed by nocardicin-A epimerase (nocJ, K19105).

Erythromycin biosynthesis, propanoyl-CoA + methylmalonyl-CoA => deoxyerythronolide B => erythromycin A/B (module M00774):
1. Propanoyl-CoA + (S)-Methylmalonyl-CoA <=> 6-Deoxyerythronolide B. Reaction R00918: Propanoyl-CoA + 6 (S)-Methylmalonyl-CoA + 6 NADPH + 6 H+ <=> 6-Deoxyerythronolide B + 7 CoA + 6 CO2 + H2O + 6 NADP+ [EC 2.3.1.94]. Catalysed by 6-deoxyerythronolide-B synthase EryAI (eryAI, K10817); 6-deoxyerythronolide B synthase EryAII (eryAII, K24563); 6-deoxyerythronolide B synthase EryAIII (eryAIII, K24564).
2. 6-Deoxyerythronolide B <=> Erythronolide B. Reaction R05270: 6-Deoxyerythronolide B + 2 Reduced ferredoxin + 2 H+ + Oxygen <=> Erythronolide B + 2 Oxidized ferredoxin + H2O [EC 1.14.15.35]. Catalysed by 6-deoxyerythronolide B hydroxylase (eryF, CYP107A, K14366).
3. Erythronolide B <=> 3-O-alpha-Mycarosylerythronolide B. Reaction R05530: Erythronolide B + dTDP-L-mycarose <=> 3-O-alpha-Mycarosylerythronolide B + dTDP [EC 2.4.1.328]. Catalysed by erythronolide mycarosyltransferase (eryBV, K14367).
4. 3-O-alpha-Mycarosylerythronolide B <=> Erythromycin D. Reaction R05531: dTDP-D-desosamine + 3-O-alpha-Mycarosylerythronolide B <=> Erythromycin D + dTDP [EC 2.4.1.278]. Catalysed by 3-alpha-mycarosylerythronolide B desosaminyl transferase (eryCIII, K14368); 3-alpha-mycarosylerythronolide B desosaminyl transferase auxiliary protein (eryCII, K15997).
5. Erythromycin D <=> Erythromycin C. Reaction R05522: Erythromycin D + NADPH + H+ + Oxygen <=> Erythromycin C + NADP+ + H2O [EC 1.14.13.154]. Catalysed by erythromycin 12 hydroxylase (eryK, CYP113A, K14370).
6. Erythromycin C <=> Erythromycin. Reaction R05520: S-Adenosyl-L-methionine + Erythromycin C <=> S-Adenosyl-L-homocysteine + Erythromycin [EC 2.1.1.254]. Catalysed by erythromycin 3''-O-methyltransferase (eryG, K14369).
7. From the product of step 4: Erythromycin D <=> Erythromycin B. Reaction R05532: S-Adenosyl-L-methionine + Erythromycin D <=> S-Adenosyl-L-homocysteine + Erythromycin B [EC 2.1.1.254]. Catalysed by erythromycin 3''-O-methyltransferase (eryG, K14369).

Lovastatin biosynthesis, malonyl-CoA => lovastatin acid (module M00893):
1. Malonyl-CoA <=> Dihydromonacolin L-[acyl-carrier protein]. Reaction R07251: 9 Malonyl-CoA + 11 NADPH + 10 H+ + S-Adenosyl-L-methionine + Acyl-carrier protein <=> Dihydromonacolin L-[acyl-carrier protein] + 9 CoA + 9 CO2 + 11 NADP+ + S-Adenosyl-L-homocysteine + 6 H2O [EC 2.3.1.161]. Catalysed by lovastatin nonaketide synthase (LOVB, K20981); lovastatin enoyl reductase (LOVC, K20982).
2. Dihydromonacolin L-[acyl-carrier protein] <=> Calystegin B2. Reaction R11187: Dihydromonacolin L-[acyl-carrier protein] + H2O <=> Acyl-carrier protein + Dihydromonacolin L acid [EC 3.1.2.31]. Catalysed by dihydromonacolin L-[lovastatin nonaketide synthase] thioesterase (LOVG, K20985).
3. Calystegin B2 <=> 3alpha-Hydroxy-3,5-dihydromonacolin L acid. Reaction R10791: Dihydromonacolin L acid + Oxygen + [Reduced NADPH---hemoprotein reductase] <=> 3alpha-Hydroxy-3,5-dihydromonacolin L acid + [Oxidized NADPH---hemoprotein reductase] + H2O [EC 1.14.14.124, 1.14.13.197]. Catalysed by dihydromonacolin L/monacolin L hydroxylase (LOVA, CYP68R1, K20980).
4. 3alpha-Hydroxy-3,5-dihydromonacolin L acid <=> Monacolin L acid. Reaction R10792: 3alpha-Hydroxy-3,5-dihydromonacolin L acid <=> Monacolin L acid + H2O [EC 1.14.14.124]. Catalysed by dihydromonacolin L/monacolin L hydroxylase (LOVA, CYP68R1, K20980).
5. Monacolin L acid <=> Monacolin J acid. Reaction R10794: Monacolin L acid + Oxygen + [Reduced NADPH---hemoprotein reductase] <=> Monacolin J acid + [Oxidized NADPH---hemoprotein reductase] + H2O [EC 1.14.14.125, 1.14.13.198]. Catalysed by dihydromonacolin L/monacolin L hydroxylase (LOVA, CYP68R1, K20980).
6. From the substrate of step 1: Malonyl-CoA <=> (S)-2-Methylbutanoyl-[acp]. Reaction R11445: 2 Malonyl-CoA + Acyl-carrier protein + 2 NADPH + 2 H+ + S-Adenosyl-L-methionine <=> (S)-2-Methylbutanoyl-[acp] + 2 CoA + 2 CO2 + 2 NADP+ + S-Adenosyl-L-homocysteine + H2O [EC 2.3.1.244]. Catalysed by 2-methylbutanoate polyketide synthase (LOVF, K20984).
7. Monacolin J acid + (S)-2-Methylbutanoyl-[acp] <=> Lovastatin acid. Reaction R11126: Monacolin J acid + (S)-2-Methylbutanoyl-[acp] <=> Lovastatin acid + Acyl-carrier protein [EC 2.3.1.238]. Catalysed by monacolin J acid methylbutanoate transferase (LOVD, K20983).

Bacilysin biosynthesis, prephenate => bacilysin (module M00787):
1. Prephenate <=> 3-[(4R)-4-Hydroxycyclohexa-1,5-dien-1-yl]-2-oxopropanoate. Reaction R10934: Prephenate <=> 3-[(4R)-4-Hydroxycyclohexa-1,5-dien-1-yl]-2-oxopropanoate + CO2 [EC 4.1.1.100]. Catalysed by prephenate decarboxylase (bacA, K19546).
2. Reaction R11065: 3-[(4R)-4-Hydroxycyclohexa-1,5-dien-1-yl]-2-oxopropanoate <=> 3-[(1E,4R)-4-Hydroxycyclohex-2-en-1-ylidene]-2-oxopropanoate [EC 5.3.3.19]. Catalysed by 3-[(4R)-4-hydroxycyclohexa-1,5-dien-1-yl]-2-oxopropanoate isomerase (bacB, K19547).
3. Reaction R11066: 3-[(1E,4R)-4-Hydroxycyclohex-2-en-1-ylidene]-2-oxopropanoate <=> (3E)-3-[(1R,5R,6S)-5-Hydroxy-7-oxabicyclo[4.1.0]heptan-2-ylidene]-2-oxopropanoate.
4. (3E)-3-[(1R,5R,6S)-5-Hydroxy-7-oxabicyclo[4.1.0]heptan-2-ylidene]-2-oxopropanoate <=> 3-[(1R,2S,5R,6S)-5-Hydroxy-7-oxabicyclo[4.1.0]heptan-2-yl]-2-oxopropanoate. Reaction R11067: (3E)-3-[(1R,5R,6S)-5-Hydroxy-7-oxabicyclo[4.1.0]heptan-2-ylidene]-2-oxopropanoate + NADH + H+ <=> 3-[(1R,2S,5R,6S)-5-Hydroxy-7-oxabicyclo[4.1.0]heptan-2-yl]-2-oxopropanoate + NAD+. Catalysed by bacilysin biosynthesis oxidoreductase BacG (bacG, K19550).
5. 3-[(1R,2S,5R,6S)-5-Hydroxy-7-oxabicyclo[4.1.0]heptan-2-yl]-2-oxopropanoate <=> L-Dihydroanticapsin. Reaction R11068: 3-[(1R,2S,5R,6S)-5-Hydroxy-7-oxabicyclo[4.1.0]heptan-2-yl]-2-oxopropanoate + L-Phenylalanine <=> L-Dihydroanticapsin + Phenylpyruvate. Catalysed by bacilysin biosynthesis transaminase BacF (bacF, K19549).
6. L-Dihydroanticapsin <=> L-Anticapsin. Reaction R10917: L-Dihydroanticapsin + NAD+ <=> L-Anticapsin + NADH + H+ [EC 1.1.1.385]. Catalysed by dihydroanticapsin dehydrogenase (bacC, K19548).
7. L-Anticapsin <=> Bacilysin. Reaction R11064: L-Anticapsin + L-Alanine + ATP <=> Bacilysin + Orthophosphate + ADP [EC 6.3.2.49]. Catalysed by L-alanine-L-anticapsin ligase (bacD, K13037).

Staphyloferrin B biosynthesis, L-serine => staphyloferrin B (module M00875):
1. L-Serine <=> O-Phospho-L-serine. Reaction R12344: ATP + L-Serine <=> ADP + O-Phospho-L-serine [EC 2.7.1.225]. Catalysed by L-serine kinase (ATP) / ParB family transcriptional regulator, heme-responsive regulator (sbnI, K23371).
